Organism: Homo sapiens

Regulation collected from pathway and interaction resources:
- TNPO1 (Transportin-1) activates [this gene product] [HINT, HPRD, SIGNOR; PMID 21858095, 26496610, 35271311, 10202161, 29970603]
- MAPK1 (Mitogen-activated protein kinase 1) acts on [this gene product] [HPRD, PhosphoSite, SIGNOR, iPTMnet, phosphoELM; PMID 19767751]
- MAPK3 (Mitogen-activated protein kinase 3) acts on [this gene product] [HPRD, PhosphoSite, SIGNOR, iPTMnet, phosphoELM; PMID 19767751]
- MYC (Myc proto-oncogene protein) activates [this gene product] [SPIKE; PMID 17093053]
- SUN1 (SUN domain-containing protein 1) activates [this gene product] [SIGNOR; PMID 28831067]
- Signalling regulators without a cited paper, each acts on [this gene product]: CDK2, CHEK1 [HPRD, PhosphoSite, iPTMnet, phosphoELM]
- Signalling regulators without a cited paper, each activates [this gene product]: RCC1 [Wang]
- AR (Androgen receptor) regulates transcription of [this gene product] [HTRIdb; PMID 20610535]
- FOXP3 (Forkhead box protein P3) regulates transcription of [this gene product] [HTRIdb; PMID 20554955]
- Phosphorylation at Ser257 by MAPK1 [HPRD, PhosphoSite, phosphoELM]; MAPK3 [HPRD, PhosphoSite, phosphoELM]
- Phosphorylation at Ser297 by CHEK1 [PhosphoSite]
- Phosphorylation at Ser320 by MAPK1 [HPRD, PhosphoSite]; MAPK3 [HPRD, PhosphoSite]
- Phosphorylation at Ser330 by CHEK1 [HPRD, PhosphoSite, phosphoELM]
- Phosphorylation at Ser334 by MAPK1 [HPRD, PhosphoSite, phosphoELM]; MAPK3 [HPRD, PhosphoSite, phosphoELM]
- Phosphorylation at Ser338 by MAPK1 [HPRD, PhosphoSite, phosphoELM]; MAPK3 [HPRD, PhosphoSite, phosphoELM]
- Phosphorylation at Thr369 by MAPK1 [HPRD, PhosphoSite, phosphoELM]; MAPK3 [HPRD, PhosphoSite, phosphoELM]
- Phosphorylation at Ser386 by CDK2 [PhosphoSite]
- Phosphorylation at Thr388 by MAPK1 [HPRD, PhosphoSite, SIGNOR, phosphoELM; PMID 19767751]; MAPK3 [HPRD, PhosphoSite, SIGNOR, phosphoELM; PMID 19767751]; CDK2 [HPRD, PhosphoSite, phosphoELM]
- Phosphorylation at Thr413 by MAPK1 [PhosphoSite]; MAPK3 [PhosphoSite]
- Phosphorylation at Ser516 by MAPK1 [HPRD, PhosphoSite, phosphoELM]; MAPK3 [HPRD, PhosphoSite, phosphoELM]
- Phosphorylation at Ser522 by MAPK1 [HPRD, PhosphoSite, phosphoELM]; MAPK3 [HPRD, PhosphoSite, phosphoELM]
- Phosphorylation at Ser529 by MAPK1 [HPRD, PhosphoSite, SIGNOR, phosphoELM; PMID 19767751]; MAPK3 [HPRD, PhosphoSite, SIGNOR, phosphoELM; PMID 19767751]
- Binding partners, no direction known: APC [SPIKE; PMID 20936779]; KPNA2 [HINT, HPRD; PMID 26496610, 33961781, 35271311, 9275187]; [this gene product] [HPRD, IntAct, Lit-BM-17; PMID 10668806, 9114010, 23238392]; NUP50 [BioGRID, HINT, Wang; PMID 28751496, 26496610, 33961781, 35271311]; NUP62 [HPRD, Wang; PMID 11266456]; NXF2 [HINT, HPRD; PMID 11073998, 33961781]; SENP2 [BioGRID, HINT, HPRD; PMID 11896061, 12192048, 26496610]; TPR [HINT, HPRD, Lit-BM-17, Wang; PMID 12802065, 26496610, 31375530]; XPO7 [HPRD, SPIKE; PMID 11024021, 17145710]

Intercellular roles and location: intracellular
NetPath pathways: Thymic stromal lymphopoietin (TSLP); Transforming growth factor beta (TGF-beta) receptor
SignaLink pathways: TGF

Target: NUP153
Identifier: P49790
Protein name: Nuclear pore complex protein Nup153